Transport (pathway) (part 4 of 10)

ModelSEED model template for microbial. Each reaction is followed by the functional roles that bring it into a model.

H2O [inside] + ATP [inside] + 1-16:0-2-18:2-phosphatidylinositol [inside] => ADP [inside] + Phosphate [inside] + H+ [inside] + 1-16:0-2-18:2-phosphatidylinositol [outside] (rxn18258; gapfilling)
H2O [inside] + ATP [inside] + 1-16:0-2-18:3-phosphatidylinositol [inside] => ADP [inside] + Phosphate [inside] + H+ [inside] + 1-16:0-2-18:3-phosphatidylinositol [outside] (rxn18259; gapfilling)
H2O [inside] + ATP [inside] + 1-(9Z-hexadecenoyl)-2-(9Z,12Z,15Z-octadecatrienoyl)-sn-glycero-3-phospho-(1'-myo-inositol) [inside] => ADP [inside] + Phosphate [inside] + H+ [inside] + 1-(9Z-hexadecenoyl)-2-(9Z,12Z,15Z-octadecatrienoyl)-sn-glycero-3-phospho-(1'-myo-inositol) [outside] (rxn18260; gapfilling)
H2O [inside] + ATP [inside] + 1-18:0-2-18:1-phosphatidylinositol [inside] => ADP [inside] + Phosphate [inside] + H+ [inside] + 1-18:0-2-18:1-phosphatidylinositol [outside] (rxn18261; gapfilling)
H2O [inside] + ATP [inside] + 1-18:0-2-18:2-phosphatidylinositol [inside] => ADP [inside] + Phosphate [inside] + H+ [inside] + 1-18:0-2-18:2-phosphatidylinositol [outside] (rxn18262; gapfilling)
H2O [inside] + ATP [inside] + 1-18:0-2-18:3-phosphatidylinositol [inside] => ADP [inside] + Phosphate [inside] + H+ [inside] + 1-18:0-2-18:3-phosphatidylinositol [outside] (rxn18263; gapfilling)
H2O [inside] + ATP [inside] + 1-(9Z-octadecenoyl)-2-(9Z,12Z-octadecadienoyl)-sn-glycero-3-phospho-(1'-myo-inositol) [inside] => ADP [inside] + Phosphate [inside] + H+ [inside] + 1-(9Z-octadecenoyl)-2-(9Z,12Z-octadecadienoyl)-sn-glycero-3-phospho-(1'-myo-inositol) [outside] (rxn18264; gapfilling)
H2O [inside] + ATP [inside] + 1,2-(9Z,12Z-octadecadienoyl)-sn-glycero-3-phospho-(1'-myo-inositol) [inside] => ADP [inside] + Phosphate [inside] + H+ [inside] + 1,2-(9Z,12Z-octadecadienoyl)-sn-glycero-3-phospho-(1'-myo-inositol) [outside] (rxn18265; gapfilling)
H2O [inside] + ATP [inside] + 1-(9Z-octadecenoyl)-2-(9Z,12Z,15Z-octadecatrienoyl)-sn-glycero-3-phospho-(1'-myo-inositol) [inside] => ADP [inside] + Phosphate [inside] + H+ [inside] + 1-(9Z-octadecenoyl)-2-(9Z,12Z,15Z-octadecatrienoyl)-sn-glycero-3-phospho-(1'-myo-inositol) [outside] (rxn18266; gapfilling)
H2O [inside] + ATP [inside] + 1-(9Z,12Z-octadecadienoyl)-2-(9Z,12Z,15Z-octadecatrienoyl)-sn-glycero-3-phospho-(1'-myo-inositol) [inside] => ADP [inside] + Phosphate [inside] + H+ [inside] + 1-(9Z,12Z-octadecadienoyl)-2-(9Z,12Z,15Z-octadecatrienoyl)-sn-glycero-3-phospho-(1'-myo-inositol) [outside] (rxn18267; gapfilling)
H2O [inside] + ATP [inside] + 1,2-(9Z,12Z,15Z-octadecatrienoyl)-sn-glycero-3-phospho-(1'-myo-inositol) [inside] => ADP [inside] + Phosphate [inside] + H+ [inside] + 1,2-(9Z,12Z,15Z-octadecatrienoyl)-sn-glycero-3-phospho-(1'-myo-inositol) [outside] (rxn18268; gapfilling)
H2O [inside] + ATP [inside] + 1-Hexadecanoyl-2-(9Z-octadecenoyl)-sn-glycero-3-phosphoserine [inside] => ADP [inside] + Phosphate [inside] + H+ [inside] + 1-Hexadecanoyl-2-(9Z-octadecenoyl)-sn-glycero-3-phosphoserine [outside] (rxn18269; gapfilling)
H2O [inside] + ATP [inside] + 1-16:0-2-18:2-phosphatidylserine [inside] => ADP [inside] + Phosphate [inside] + H+ [inside] + 1-16:0-2-18:2-phosphatidylserine [outside] (rxn18270; gapfilling)
H2O [inside] + ATP [inside] + 1-16:0-2-18:3-phosphatidylserine [inside] => ADP [inside] + Phosphate [inside] + H+ [inside] + 1-16:0-2-18:3-phosphatidylserine [outside] (rxn18271; gapfilling)
H2O [inside] + ATP [inside] + 1-(9Z-hexadecenoyl)-2-(9Z,12Z,15Z-octadecatrienoyl)-sn-glycero-3-phosphoserine [inside] => ADP [inside] + Phosphate [inside] + H+ [inside] + 1-(9Z-hexadecenoyl)-2-(9Z,12Z,15Z-octadecatrienoyl)-sn-glycero-3-phosphoserine [outside] (rxn18272; gapfilling)
H2O [inside] + ATP [inside] + 1-18:0-2-18:1-phosphatidylserine [inside] => ADP [inside] + Phosphate [inside] + H+ [inside] + 1-18:0-2-18:1-phosphatidylserine [outside] (rxn18273; gapfilling)
H2O [inside] + ATP [inside] + 1-18:0-2-18:2-phosphatidylserine [inside] => ADP [inside] + Phosphate [inside] + H+ [inside] + 1-18:0-2-18:2-phosphatidylserine [outside] (rxn18274; gapfilling)
H2O [inside] + ATP [inside] + 1-(9Z-octadecenoyl)-2-(9Z,12Z-octadecadienoyl)-sn-glycero-3-phosphoserine [inside] => ADP [inside] + Phosphate [inside] + H+ [inside] + 1-(9Z-octadecenoyl)-2-(9Z,12Z-octadecadienoyl)-sn-glycero-3-phosphoserine [outside] (rxn18275; gapfilling)
H2O [inside] + ATP [inside] + 1-18:0-2-18:3-phosphatidylserine [inside] => ADP [inside] + Phosphate [inside] + H+ [inside] + 1-18:0-2-18:3-phosphatidylserine [outside] (rxn18276; gapfilling)
H2O [inside] + ATP [inside] + 1,2-(9Z,12Z-octadecadienoyl)-sn-glycero-3-phosphoserine [inside] => ADP [inside] + Phosphate [inside] + H+ [inside] + 1,2-(9Z,12Z-octadecadienoyl)-sn-glycero-3-phosphoserine [outside] (rxn18277; gapfilling)
H2O [inside] + ATP [inside] + 1-(9Z,12Z-octadecadienoyl)-2-(9Z,12Z,15Z-octadecatrienoyl)-sn-glycero-3-phosphoserine [inside] => ADP [inside] + Phosphate [inside] + H+ [inside] + 1-(9Z,12Z-octadecadienoyl)-2-(9Z,12Z,15Z-octadecatrienoyl)-sn-glycero-3-phosphoserine [outside] (rxn18278; gapfilling)
H2O [inside] + ATP [inside] + 1,2-(9Z,12Z,15Z-octadecatrienoyl)-sn-glycero-3-phosphoserine [inside] => ADP [inside] + Phosphate [inside] + H+ [inside] + 1,2-(9Z,12Z,15Z-octadecatrienoyl)-sn-glycero-3-phosphoserine [outside] (rxn18279; gapfilling)
H2O [inside] + ATP [inside] + 1-Palmitoylglycerophosphocholine [inside] => ADP [inside] + Phosphate [inside] + H+ [inside] + 1-Palmitoylglycerophosphocholine [outside] (rxn18280; gapfilling)
H2O [inside] + ATP [inside] + 1-(9Z-hexadecenoyl)-sn-glycero-3-phosphocholine [inside] => ADP [inside] + Phosphate [inside] + H+ [inside] + 1-(9Z-hexadecenoyl)-sn-glycero-3-phosphocholine [outside] (rxn18281; gapfilling)
H2O [inside] + ATP [inside] + 1-18:0-lysoPC [inside] => ADP [inside] + Phosphate [inside] + H+ [inside] + 1-18:0-lysoPC [outside] (rxn18282; gapfilling)
H2O [inside] + ATP [inside] + 1-Oleoylglycerophosphocholine [inside] => ADP [inside] + Phosphate [inside] + H+ [inside] + 1-Oleoylglycerophosphocholine [outside] (rxn18283; gapfilling)
H2O [inside] + ATP [inside] + 1-Linoleoylglycerophosphocholine [inside] => ADP [inside] + Phosphate [inside] + H+ [inside] + 1-Linoleoylglycerophosphocholine [outside] (rxn18284; gapfilling)
H2O [inside] + ATP [inside] + 1-(9Z,12Z,15Z-octadecatrienoyl)-sn-glycero-3-phosphocholine [inside] => ADP [inside] + Phosphate [inside] + H+ [inside] + 1-(9Z,12Z,15Z-octadecatrienoyl)-sn-glycero-3-phosphocholine [outside] (rxn18285; gapfilling)
H2O [inside] + ATP [inside] + 1-16:0-lysoPE [inside] => ADP [inside] + Phosphate [inside] + H+ [inside] + 1-16:0-lysoPE [outside] (rxn18286; gapfilling)
H2O [inside] + ATP [inside] + 1-(9Z-hexadecenoyl)-sn-glycero-3-phosphoethanolamine [inside] => ADP [inside] + Phosphate [inside] + H+ [inside] + 1-(9Z-hexadecenoyl)-sn-glycero-3-phosphoethanolamine [outside] (rxn18287; gapfilling)
H2O [inside] + ATP [inside] + 1-(9Z-octadecenoyl)-sn-glycero-3-phosphoethanolamine [inside] => ADP [inside] + Phosphate [inside] + H+ [inside] + 1-(9Z-octadecenoyl)-sn-glycero-3-phosphoethanolamine [outside] (rxn18288; gapfilling)
H2O [inside] + ATP [inside] + 1-(9Z,12Z-octadecadienoyl)-sn-glycero-3-phosphoethanolamine [inside] => ADP [inside] + Phosphate [inside] + H+ [inside] + 1-(9Z,12Z-octadecadienoyl)-sn-glycero-3-phosphoethanolamine [outside] (rxn18289; gapfilling)
H2O [inside] + ATP [inside] + 1-(9Z,12Z,15Z-octadecatrienoyl)-sn-glycero-3-phosphoethanolamine [inside] => ADP [inside] + Phosphate [inside] + H+ [inside] + 1-(9Z,12Z,15Z-octadecatrienoyl)-sn-glycero-3-phosphoethanolamine [outside] (rxn18290; gapfilling)
H2O [inside] + ATP [inside] + 2-16:0-lysoPG [inside] => ADP [inside] + Phosphate [inside] + H+ [inside] + 2-16:0-lysoPG [outside] (rxn18291; gapfilling)
H2O [inside] + ATP [inside] + 2-(3E-hexadecenoyl)-sn-glycero-3-phospho-(1'-sn-glycerol) [inside] => ADP [inside] + Phosphate [inside] + H+ [inside] + 2-(3E-hexadecenoyl)-sn-glycero-3-phospho-(1'-sn-glycerol) [outside] (rxn18292; gapfilling)
H2O [inside] + ATP [inside] + 1-(9Z-octadecenoyl)-sn-glycero-3-phospho-(1'-sn-glycerol) [inside] => ADP [inside] + Phosphate [inside] + H+ [inside] + 1-(9Z-octadecenoyl)-sn-glycero-3-phospho-(1'-sn-glycerol) [outside] (rxn18293; gapfilling)
H2O [inside] + ATP [inside] + 1-(9Z,12Z-octadecadienoyl)-sn-glycero-3-phospho-(1'-sn-glycerol) [inside] => ADP [inside] + Phosphate [inside] + H+ [inside] + 1-(9Z,12Z-octadecadienoyl)-sn-glycero-3-phospho-(1'-sn-glycerol) [outside] (rxn18294; gapfilling)
H2O [inside] + ATP [inside] + 1-(9Z,12Z,15Z-octadecatrienoyl)-sn-glycero-3-phospho-(1'-sn-glycerol) [inside] => ADP [inside] + Phosphate [inside] + H+ [inside] + 1-(9Z,12Z,15Z-octadecatrienoyl)-sn-glycero-3-phospho-(1'-sn-glycerol) [outside] (rxn18295; gapfilling)
H2O [inside] + ATP [inside] + 1-(9Z,12Z,15Z-octadecatrienoyl)-2-hexadecanoyl-sn-glycero-3-phosphate [inside] => ADP [inside] + Phosphate [inside] + H+ [inside] + 1-(9Z,12Z,15Z-octadecatrienoyl)-2-hexadecanoyl-sn-glycero-3-phosphate [outside] (rxn18296; gapfilling)
H2O [inside] + ATP [inside] + 1-(9Z,12Z-octadecadienoyl)-2-(7Z-hexadecenoyl)-sn-glycero-3-phosphate [inside] => ADP [inside] + Phosphate [inside] + H+ [inside] + 1-(9Z,12Z-octadecadienoyl)-2-(7Z-hexadecenoyl)-sn-glycero-3-phosphate [outside] (rxn18297; gapfilling)
H2O [inside] + ATP [inside] + 1-(9Z,12Z,15Z-octadecatrienoyl)-2-(7Z-hexadecenoyl)-sn-glycero-3-phosphate [inside] => ADP [inside] + Phosphate [inside] + H+ [inside] + 1-(9Z,12Z,15Z-octadecatrienoyl)-2-(7Z-hexadecenoyl)-sn-glycero-3-phosphate [outside] (rxn18298; gapfilling)
H2O [inside] + ATP [inside] + 1-20:0-2-18:2-phosphatidylcholine [inside] => ADP [inside] + Phosphate [inside] + H+ [inside] + 1-20:0-2-18:2-phosphatidylcholine [outside] (rxn18299; gapfilling)
H2O [inside] + ATP [inside] + 1-(11Z-eicosenoyl)-2-(9Z,12Z-octadecadienoyl)-sn-glycero-3-phosphocholine [inside] => ADP [inside] + Phosphate [inside] + H+ [inside] + 1-(11Z-eicosenoyl)-2-(9Z,12Z-octadecadienoyl)-sn-glycero-3-phosphocholine [outside] (rxn18300; gapfilling)
H2O [inside] + ATP [inside] + 1-20:0-2-18:3-phosphatidylcholine [inside] => ADP [inside] + Phosphate [inside] + H+ [inside] + 1-20:0-2-18:3-phosphatidylcholine [outside] (rxn18301; gapfilling)
H2O [inside] + ATP [inside] + 1-(11Z-eicosenoyl)-2-(9Z,12Z,15Z-octadecatrienoyl)-sn-glycero-3-phosphocholine [inside] => ADP [inside] + Phosphate [inside] + H+ [inside] + 1-(11Z-eicosenoyl)-2-(9Z,12Z,15Z-octadecatrienoyl)-sn-glycero-3-phosphocholine [outside] (rxn18302; gapfilling)
H2O [inside] + ATP [inside] + 1-(11Z,14Z-eicosadienoyl)-2-(9Z,12Z-octadecadienoyl)-sn-glycero-3-phosphocholine [inside] => ADP [inside] + Phosphate [inside] + H+ [inside] + 1-(11Z,14Z-eicosadienoyl)-2-(9Z,12Z-octadecadienoyl)-sn-glycero-3-phosphocholine [outside] (rxn18303; gapfilling)
H2O [inside] + ATP [inside] + 1-(11Z,14Z-eicosadienoyl)-2-(9Z,12Z,15Z-octadecatrienoyl)-sn-glycero-3-phosphocholine [inside] => ADP [inside] + Phosphate [inside] + H+ [inside] + 1-(11Z,14Z-eicosadienoyl)-2-(9Z,12Z,15Z-octadecatrienoyl)-sn-glycero-3-phosphocholine [outside] (rxn18304; gapfilling)
H2O [inside] + ATP [inside] + 1-(11Z,14Z,17Z-eicosatrienoyl)-2-(9Z,12Z,15Z-octadecatrienoyl)-sn-glycero-3-phosphocholine [inside] => ADP [inside] + Phosphate [inside] + H+ [inside] + 1-(11Z,14Z,17Z-eicosatrienoyl)-2-(9Z,12Z,15Z-octadecatrienoyl)-sn-glycero-3-phosphocholine [outside] (rxn18305; gapfilling)
H2O [inside] + ATP [inside] + 1-(13Z-docosenoyl)-2-(9Z-octadecenoyl)-sn-glycero-3-phosphocholine [inside] => ADP [inside] + Phosphate [inside] + H+ [inside] + 1-(13Z-docosenoyl)-2-(9Z-octadecenoyl)-sn-glycero-3-phosphocholine [outside] (rxn18306; gapfilling)
H2O [inside] + ATP [inside] + 1-22:0-2-18:2-phosphatidylcholine [inside] => ADP [inside] + Phosphate [inside] + H+ [inside] + 1-22:0-2-18:2-phosphatidylcholine [outside] (rxn18307; gapfilling)
H2O [inside] + ATP [inside] + 1-22:0-2-18:3-phosphatidylcholine [inside] => ADP [inside] + Phosphate [inside] + H+ [inside] + 1-22:0-2-18:3-phosphatidylcholine [outside] (rxn18308; gapfilling)
H2O [inside] + ATP [inside] + 1-(13Z-docosenoyl)-2-(9Z,12Z,15Z-octadecatrienoyl)-sn-glycero-3-phosphocholine [inside] => ADP [inside] + Phosphate [inside] + H+ [inside] + 1-(13Z-docosenoyl)-2-(9Z,12Z,15Z-octadecatrienoyl)-sn-glycero-3-phosphocholine [outside] (rxn18309; gapfilling)
H2O [inside] + ATP [inside] + 1-(13Z,16Z-docosadienoyl)-2-(9Z,12Z,15Z-octadecatrienoyl)-sn-glycero-3-phosphocholine [inside] => ADP [inside] + Phosphate [inside] + H+ [inside] + 1-(13Z,16Z-docosadienoyl)-2-(9Z,12Z,15Z-octadecatrienoyl)-sn-glycero-3-phosphocholine [outside] (rxn18310; gapfilling)
H2O [inside] + ATP [inside] + 1-20:0-2-18:2-phosphatidylethanolamine [inside] => ADP [inside] + Phosphate [inside] + H+ [inside] + 1-20:0-2-18:2-phosphatidylethanolamine [outside] (rxn18311; gapfilling)
H2O [inside] + ATP [inside] + 1-(11Z-eicosenoyl)-2-(9Z,12Z-octadecadienoyl)-sn-glycero-3-phosphoethanolamine [inside] => ADP [inside] + Phosphate [inside] + H+ [inside] + 1-(11Z-eicosenoyl)-2-(9Z,12Z-octadecadienoyl)-sn-glycero-3-phosphoethanolamine [outside] (rxn18312; gapfilling)
H2O [inside] + ATP [inside] + 1-20:0-2-18:3-phosphatidylethanolamine [inside] => ADP [inside] + Phosphate [inside] + H+ [inside] + 1-20:0-2-18:3-phosphatidylethanolamine [outside] (rxn18313; gapfilling)
H2O [inside] + ATP [inside] + 1-(11Z-eicosenoyl)-2-(9Z,12Z,15Z-octadecatrienoyl)-sn-glycero-3-phosphoethanolamine [inside] => ADP [inside] + Phosphate [inside] + H+ [inside] + 1-(11Z-eicosenoyl)-2-(9Z,12Z,15Z-octadecatrienoyl)-sn-glycero-3-phosphoethanolamine [outside] (rxn18314; gapfilling)
H2O [inside] + ATP [inside] + 1-(11Z,14Z-eicosadienoyl)-2-(9Z,12Z-octadecadienoyl)-sn-glycero-3-phosphoethanolamine [inside] => ADP [inside] + Phosphate [inside] + H+ [inside] + 1-(11Z,14Z-eicosadienoyl)-2-(9Z,12Z-octadecadienoyl)-sn-glycero-3-phosphoethanolamine [outside] (rxn18315; gapfilling)
H2O [inside] + ATP [inside] + 1-(11Z,14Z-eicosadienoyl)-2-(9Z,12Z,15Z-octadecatrienoyl)-sn-glycero-3-phosphoethanolamine [inside] => ADP [inside] + Phosphate [inside] + H+ [inside] + 1-(11Z,14Z-eicosadienoyl)-2-(9Z,12Z,15Z-octadecatrienoyl)-sn-glycero-3-phosphoethanolamine [outside] (rxn18316; gapfilling)
H2O [inside] + ATP [inside] + 1-(11Z,14Z,17Z-eicosatrienoyl)-2-(9Z,12Z,15Z-octadecatrienoyl)-sn-glycero-3-phosphoethanolamine [inside] => ADP [inside] + Phosphate [inside] + H+ [inside] + 1-(11Z,14Z,17Z-eicosatrienoyl)-2-(9Z,12Z,15Z-octadecatrienoyl)-sn-glycero-3-phosphoethanolamine [outside] (rxn18317; gapfilling)
H2O [inside] + ATP [inside] + 1-22:0-2-18:2-phosphatidylethanolamine [inside] => ADP [inside] + Phosphate [inside] + H+ [inside] + 1-22:0-2-18:2-phosphatidylethanolamine [outside] (rxn18318; gapfilling)
H2O [inside] + ATP [inside] + 1-22:0-2-18:3-phosphatidylethanolamine [inside] => ADP [inside] + Phosphate [inside] + H+ [inside] + 1-22:0-2-18:3-phosphatidylethanolamine [outside] (rxn18319; gapfilling)
H2O [inside] + ATP [inside] + 1-24:0-2-18:2-phosphatidylethanolamine [inside] => ADP [inside] + Phosphate [inside] + H+ [inside] + 1-24:0-2-18:2-phosphatidylethanolamine [outside] (rxn18320; gapfilling)
H2O [inside] + ATP [inside] + 1-24:0-2-18:3-phosphatidylethanolamine [inside] => ADP [inside] + Phosphate [inside] + H+ [inside] + 1-24:0-2-18:3-phosphatidylethanolamine [outside] (rxn18321; gapfilling)
H2O [inside] + ATP [inside] + 1-(15Z-tetracosenoyl)-2-(9Z,12Z-octadecadienoyl)-sn-glycero-3-phosphoethanolamine [inside] => ADP [inside] + Phosphate [inside] + H+ [inside] + 1-(15Z-tetracosenoyl)-2-(9Z,12Z-octadecadienoyl)-sn-glycero-3-phosphoethanolamine [outside] (rxn18322; gapfilling)
H2O [inside] + ATP [inside] + 1-(15Z-tetracosenoyl)-2-(9Z,12Z,15Z-octadecatrienoyl)-sn-glycero-3-phosphoethanolamine [inside] => ADP [inside] + Phosphate [inside] + H+ [inside] + 1-(15Z-tetracosenoyl)-2-(9Z,12Z,15Z-octadecatrienoyl)-sn-glycero-3-phosphoethanolamine [outside] (rxn18323; gapfilling)
H2O [inside] + ATP [inside] + 1-20:0-2-18:1-phosphatidylserine [inside] => ADP [inside] + Phosphate [inside] + H+ [inside] + 1-20:0-2-18:1-phosphatidylserine [outside] (rxn18324; gapfilling)
H2O [inside] + ATP [inside] + 1-20:0-2-18:2-phosphatidylserine [inside] => ADP [inside] + Phosphate [inside] + H+ [inside] + 1-20:0-2-18:2-phosphatidylserine [outside] (rxn18325; gapfilling)
H2O [inside] + ATP [inside] + 1-20:0-2-18:3-phosphatidylserine [inside] => ADP [inside] + Phosphate [inside] + H+ [inside] + 1-20:0-2-18:3-phosphatidylserine [outside] (rxn18326; gapfilling)
H2O [inside] + ATP [inside] + 1-(11Z-eicosenoyl)-2-(9Z,12Z-octadecadienoyl)-sn-glycero-3-phosphoserine [inside] => ADP [inside] + Phosphate [inside] + H+ [inside] + 1-(11Z-eicosenoyl)-2-(9Z,12Z-octadecadienoyl)-sn-glycero-3-phosphoserine [outside] (rxn18327; gapfilling)
H2O [inside] + ATP [inside] + 1-(11Z-eicosenoyl)-2-(9Z,12Z,15Z-octadecadienoyl)-sn-glycero-3-phosphoserine [inside] => ADP [inside] + Phosphate [inside] + H+ [inside] + 1-(11Z-eicosenoyl)-2-(9Z,12Z,15Z-octadecadienoyl)-sn-glycero-3-phosphoserine [outside] (rxn18328; gapfilling)
H2O [inside] + ATP [inside] + 1-(11Z,14Z-eicosadienoyl)-2-(9Z,12Z-octadecatrienoyl)-sn-glycero-3-phosphoserine [inside] => ADP [inside] + Phosphate [inside] + H+ [inside] + 1-(11Z,14Z-eicosadienoyl)-2-(9Z,12Z-octadecatrienoyl)-sn-glycero-3-phosphoserine [outside] (rxn18329; gapfilling)
H2O [inside] + ATP [inside] + 1-(11Z,14Z-eicosadienoyl)-2-(9Z,12Z,15Z-octadecadienoyl)-sn-glycero-3-phosphoserine [inside] => ADP [inside] + Phosphate [inside] + H+ [inside] + 1-(11Z,14Z-eicosadienoyl)-2-(9Z,12Z,15Z-octadecadienoyl)-sn-glycero-3-phosphoserine [outside] (rxn18330; gapfilling)
H2O [inside] + ATP [inside] + 1-(11Z,14Z,17Z-eicosatrienoyl)-2-(9Z,12Z,15Z-octadecadienoyl)-sn-glycero-3-phosphoserine [inside] => ADP [inside] + Phosphate [inside] + H+ [inside] + 1-(11Z,14Z,17Z-eicosatrienoyl)-2-(9Z,12Z,15Z-octadecadienoyl)-sn-glycero-3-phosphoserine [outside] (rxn18331; gapfilling)
H2O [inside] + ATP [inside] + 1-22:0-2-18:1-phosphatidylserine [inside] => ADP [inside] + Phosphate [inside] + H+ [inside] + 1-22:0-2-18:1-phosphatidylserine [outside] (rxn18332; gapfilling)
H2O [inside] + ATP [inside] + 1-22:0-2-18:2-phosphatidylserine [inside] => ADP [inside] + Phosphate [inside] + H+ [inside] + 1-22:0-2-18:2-phosphatidylserine [outside] (rxn18333; gapfilling)
H2O [inside] + ATP [inside] + 1-22:0-2-18:3-phosphatidylserine [inside] => ADP [inside] + Phosphate [inside] + H+ [inside] + 1-22:0-2-18:3-phosphatidylserine [outside] (rxn18334; gapfilling)
H2O [inside] + ATP [inside] + 1-(13Z-docosenoyl)-2-(9Z,12Z,15Z-octadecadienoyl)-sn-glycero-3-phosphoserine [inside] => ADP [inside] + Phosphate [inside] + H+ [inside] + 1-(13Z-docosenoyl)-2-(9Z,12Z,15Z-octadecadienoyl)-sn-glycero-3-phosphoserine [outside] (rxn18335; gapfilling)
H2O [inside] + ATP [inside] + 1-24:0-2-18:1-phosphatidylserine [inside] => ADP [inside] + Phosphate [inside] + H+ [inside] + 1-24:0-2-18:1-phosphatidylserine [outside] (rxn18336; gapfilling)
H2O [inside] + ATP [inside] + 1-24:0-2-18:2-phosphatidylserine [inside] => ADP [inside] + Phosphate [inside] + H+ [inside] + 1-24:0-2-18:2-phosphatidylserine [outside] (rxn18337; gapfilling)
H2O [inside] + ATP [inside] + 1-24:0-2-18:3-phosphatidylserine [inside] => ADP [inside] + Phosphate [inside] + H+ [inside] + 1-24:0-2-18:3-phosphatidylserine [outside] (rxn18338; gapfilling)
H2O [inside] + ATP [inside] + 1-(15Z-tetracosenoyl)-2-(9Z,12Z-octadecadienoyl)-sn-glycero-3-phosphoserine [inside] => ADP [inside] + Phosphate [inside] + H+ [inside] + 1-(15Z-tetracosenoyl)-2-(9Z,12Z-octadecadienoyl)-sn-glycero-3-phosphoserine [outside] (rxn18339; gapfilling)
H2O [inside] + ATP [inside] + 1-26:0-2-18:2-phosphatidylserine [inside] => ADP [inside] + Phosphate [inside] + H+ [inside] + 1-26:0-2-18:2-phosphatidylserine [outside] (rxn18340; gapfilling)
H2O [inside] + ATP [inside] + 1-26:0-2-18:3-phosphatidylserine [inside] => ADP [inside] + Phosphate [inside] + H+ [inside] + 1-26:0-2-18:3-phosphatidylserine [outside] (rxn18341; gapfilling)
H2O [inside] + ATP [inside] + 1-(15Z-tetracosenoyl)-2-(9Z,12Z,15Z-octadecadienoyl)-sn-glycero-3-phosphoserine [inside] => ADP [inside] + Phosphate [inside] + H+ [inside] + 1-(15Z-tetracosenoyl)-2-(9Z,12Z,15Z-octadecadienoyl)-sn-glycero-3-phosphoserine [outside] (rxn18342; gapfilling)
H2O [inside] + ATP [inside] + dipalmitoyl phosphatidate [inside] => ADP [inside] + Phosphate [inside] + H+ [inside] + dipalmitoyl phosphatidate [outside] (rxn18343; gapfilling)
H2O [inside] + ATP [inside] + distearoyl phosphatidate [inside] => ADP [inside] + Phosphate [inside] + H+ [inside] + distearoyl phosphatidate [outside] (rxn18344; gapfilling)
H2O [inside] + ATP [inside] + 1-octadecanoyl-sn-glycerol 3-phosphate [inside] => ADP [inside] + Phosphate [inside] + H+ [inside] + 1-octadecanoyl-sn-glycerol 3-phosphate [outside] (rxn18345; gapfilling)
H2O [inside] + ATP [inside] + 2-14:0-lysoPG [inside] => ADP [inside] + Phosphate [inside] + H+ [inside] + 2-14:0-lysoPG [outside] (rxn18346; gapfilling)
H2O [inside] + ATP [inside] + 2-12:0-lysoPG [inside] => ADP [inside] + Phosphate [inside] + H+ [inside] + 2-12:0-lysoPG [outside] (rxn18347; gapfilling)
H2O [inside] + ATP [inside] + Phosphatidylglycerophosphate (dihexadec-9-enoyl, n-C16:1) [inside] => ADP [inside] + Phosphate [inside] + H+ [inside] + Phosphatidylglycerophosphate (dihexadec-9-enoyl, n-C16:1) [outside] (rxn18348; gapfilling)
H2O [inside] + ATP [inside] + phosphatidylglycerol (dihexadec-9-enoyl, n-C16:1) [inside] => ADP [inside] + Phosphate [inside] + H+ [inside] + phosphatidylglycerol (dihexadec-9-enoyl, n-C16:1) [outside] (rxn18349; gapfilling)
H2O [inside] + ATP [inside] + dipalmitoyl-L-1-phosphatidyl-inositol [inside] => ADP [inside] + Phosphate [inside] + H+ [inside] + dipalmitoyl-L-1-phosphatidyl-inositol [outside] (rxn18350; gapfilling)
H2O [inside] + ATP [inside] + dipalmitoyl-1-phosphatidyl-1D-myo-inositol 4-phosphate [inside] => ADP [inside] + Phosphate [inside] + H+ [inside] + dipalmitoyl-1-phosphatidyl-1D-myo-inositol 4-phosphate [outside] (rxn18351; gapfilling)
H2O [inside] + ATP [inside] + phosphatidylglycerophosphate (1-18:1(9Z), 2-16:1) [inside] => ADP [inside] + Phosphate [inside] + H+ [inside] + phosphatidylglycerophosphate (1-18:1(9Z), 2-16:1) [outside] (rxn18352; gapfilling)
H2O [inside] + ATP [inside] + (2-{[2,3-bis(octadecanoyloxy)propyl phosphonato]oxy}ethyl)trimethylazanium [inside] => ADP [inside] + Phosphate [inside] + H+ [inside] + (2-{[2,3-bis(octadecanoyloxy)propyl phosphonato]oxy}ethyl)trimethylazanium [outside] (rxn18353; gapfilling)
H2O [inside] + ATP [inside] + 1-Acyl-sn-glycerol 3-phosphate [inside] => ADP [inside] + Phosphate [inside] + H+ [inside] + 1-Acyl-sn-glycerol 3-phosphate [outside] (rxn18354; gapfilling)
H2O [inside] + ATP [inside] + Cl- [outside] => ADP [inside] + Phosphate [inside] + H+ [inside] + Cl- [inside] (rxn18355; gapfilling)
H2O [inside] + ATP [inside] + Arsenite [inside] => ADP [inside] + Phosphate [inside] + H+ [inside] + Arsenite [outside] (rxn18356; gapfilling)
H2O [inside] + ATP [inside] + Monosaccharides [outside] <=> ADP [inside] + Phosphate [inside] + H+ [inside] + Monosaccharides [inside] (rxn18357; gapfilling)
H2O [inside] + ATP [inside] + Deoxynojirimycin [outside] => ADP [inside] + Phosphate [inside] + H+ [inside] + Deoxynojirimycin [inside] (rxn18358; gapfilling)
H2O [inside] + ATP [inside] + 1-deoxyxylonojirimycin [outside] => ADP [inside] + Phosphate [inside] + H+ [inside] + 1-deoxyxylonojirimycin [inside] (rxn18359; gapfilling)
H2O [inside] + ATP [inside] + alpha-D-Galactose [outside] => ADP [inside] + Phosphate [inside] + H+ [inside] + alpha-D-Galactose [inside] (rxn18360; gapfilling)
H2O [inside] + ATP [inside] + alpha-D-Glucose [outside] => ADP [inside] + Phosphate [inside] + H+ [inside] + alpha-D-Glucose [inside] (rxn18361; gapfilling)
H2O [inside] + ATP [inside] + D-Altrose [outside] => ADP [inside] + Phosphate [inside] + H+ [inside] + D-Altrose [inside] (rxn18362; gapfilling)
H2O [inside] + ATP [inside] + alpha-L-arabinopyranose [outside] => ADP [inside] + Phosphate [inside] + H+ [inside] + alpha-L-arabinopyranose [inside] (rxn18363; gapfilling)
H2O [inside] + ATP [inside] + beta-D-Fructose [outside] => ADP [inside] + Phosphate [inside] + H+ [inside] + beta-D-Fructose [inside] (rxn18364; gapfilling)
H2O [inside] + ATP [inside] + beta-D-Xylose [outside] => ADP [inside] + Phosphate [inside] + H+ [inside] + beta-D-Xylose [inside] (rxn18365; gapfilling)
H2O [inside] + ATP [inside] + beta-L-arabinopyranose [outside] => ADP [inside] + Phosphate [inside] + H+ [inside] + beta-L-arabinopyranose [inside] (rxn18366; gapfilling)
H2O [inside] + ATP [inside] + Kanosamine [outside] => ADP [inside] + Phosphate [inside] + H+ [inside] + Kanosamine [inside] (rxn18367; gapfilling)
H2O [inside] + ATP [inside] + alpha-L-fucopyranose [outside] => ADP [inside] + Phosphate [inside] + H+ [inside] + alpha-L-fucopyranose [inside] (rxn18368; gapfilling)
H2O [inside] + ATP [inside] + alpha-D-fructofuranose [outside] => ADP [inside] + Phosphate [inside] + H+ [inside] + alpha-D-fructofuranose [inside] (rxn18370; gapfilling)
H2O [inside] + ATP [inside] + Fructose(pyranose) [outside] => ADP [inside] + Phosphate [inside] + H+ [inside] + Fructose(pyranose) [inside] (rxn18371; gapfilling)
H2O [inside] + ATP [inside] + beta-D-fructopyranose [outside] => ADP [inside] + Phosphate [inside] + H+ [inside] + beta-D-fructopyranose [inside] (rxn18372; gapfilling)
H2O [inside] + ATP [inside] + alpha-L-fructopyranose [outside] => ADP [inside] + Phosphate [inside] + H+ [inside] + alpha-L-fructopyranose [inside] (rxn18373; gapfilling)
H2O [inside] + ATP [inside] + beta-L-fructopyranose [outside] => ADP [inside] + Phosphate [inside] + H+ [inside] + beta-L-fructopyranose [inside] (rxn18374; gapfilling)
H2O [inside] + ATP [inside] + alpha-L-fructofuranose [outside] => ADP [inside] + Phosphate [inside] + H+ [inside] + alpha-L-fructofuranose [inside] (rxn18375; gapfilling)
H2O [inside] + ATP [inside] + beta-L-fructofuranose [outside] => ADP [inside] + Phosphate [inside] + H+ [inside] + beta-L-fructofuranose [inside] (rxn18376; gapfilling)
H2O [inside] + ATP [inside] + Neuraminic acid [outside] => ADP [inside] + Phosphate [inside] + H+ [inside] + Neuraminic acid [inside] (rxn18377; gapfilling)
H2O [inside] + ATP [inside] + beta-L-mannose [outside] => ADP [inside] + Phosphate [inside] + H+ [inside] + beta-L-mannose [inside] (rxn18378; gapfilling)
H2O [inside] + ATP [inside] + alpha-L-mannose [outside] => ADP [inside] + Phosphate [inside] + H+ [inside] + alpha-L-mannose [inside] (rxn18379; gapfilling)
H2O [inside] + ATP [inside] + 2-oxo-2H-pyran [outside] => ADP [inside] + Phosphate [inside] + H+ [inside] + 2-oxo-2H-pyran [inside] (rxn18380; gapfilling)
H2O [inside] + ATP [inside] + L-streptose [outside] => ADP [inside] + Phosphate [inside] + H+ [inside] + L-streptose [inside] (rxn18381; gapfilling)
H2O [inside] + ATP [inside] + beta-D-lyxopyranose [outside] => ADP [inside] + Phosphate [inside] + H+ [inside] + beta-D-lyxopyranose [inside] (rxn18382; gapfilling)
H2O [inside] + ATP [inside] + alpha-L-lyxopyranose [outside] => ADP [inside] + Phosphate [inside] + H+ [inside] + alpha-L-lyxopyranose [inside] (rxn18383; gapfilling)
H2O [inside] + ATP [inside] + dideoxy-dihydrostreptose [outside] => ADP [inside] + Phosphate [inside] + H+ [inside] + dideoxy-dihydrostreptose [inside] (rxn18384; gapfilling)
H2O [inside] + ATP [inside] + L-dihydrostreptose [outside] => ADP [inside] + Phosphate [inside] + H+ [inside] + L-dihydrostreptose [inside] (rxn18385; gapfilling)
H2O [inside] + ATP [inside] + L-olivose [outside] => ADP [inside] + Phosphate [inside] + H+ [inside] + L-olivose [inside] (rxn18386; gapfilling)
H2O [inside] + ATP [inside] + D-olivose [outside] => ADP [inside] + Phosphate [inside] + H+ [inside] + D-olivose [inside] (rxn18387; gapfilling)
H2O [inside] + ATP [inside] + L-digitoxose [outside] => ADP [inside] + Phosphate [inside] + H+ [inside] + L-digitoxose [inside] (rxn18388; gapfilling)
H2O [inside] + ATP [inside] + beta-D-arabinofuranose [outside] => ADP [inside] + Phosphate [inside] + H+ [inside] + beta-D-arabinofuranose [inside] (rxn18389; gapfilling)
H2O [inside] + ATP [inside] + alpha-D-arabinofuranose [outside] => ADP [inside] + Phosphate [inside] + H+ [inside] + alpha-D-arabinofuranose [inside] (rxn18390; gapfilling)
H2O [inside] + ATP [inside] + alpha-L-Arabinose [outside] => ADP [inside] + Phosphate [inside] + H+ [inside] + alpha-L-Arabinose [inside] (rxn18391; gapfilling)
H2O [inside] + ATP [inside] + beta-L-Arabinose [outside] => ADP [inside] + Phosphate [inside] + H+ [inside] + beta-L-Arabinose [inside] (rxn18392; gapfilling)
H2O [inside] + ATP [inside] + alpha-D-arabinopyranose [outside] => ADP [inside] + Phosphate [inside] + H+ [inside] + alpha-D-arabinopyranose [inside] (rxn18393; gapfilling)
H2O [inside] + ATP [inside] + beta-D-arabinopyranose [outside] => ADP [inside] + Phosphate [inside] + H+ [inside] + beta-D-arabinopyranose [inside] (rxn18394; gapfilling)
H2O [inside] + ATP [inside] + D-alpha-D-heptose [outside] => ADP [inside] + Phosphate [inside] + H+ [inside] + D-alpha-D-heptose [inside] (rxn18395; gapfilling)
H2O [inside] + ATP [inside] + beta-D-Glucuronic acid [outside] => ADP [inside] + Phosphate [inside] + H+ [inside] + beta-D-Glucuronic acid [inside] (rxn18396; gapfilling)
H2O [inside] + ATP [inside] + alpha-D-glucosamine [outside] => ADP [inside] + Phosphate [inside] + H+ [inside] + alpha-D-glucosamine [inside] (rxn18397; gapfilling)
H2O [inside] + ATP [inside] + beta-D-Glucosamine [outside] => ADP [inside] + Phosphate [inside] + H+ [inside] + beta-D-Glucosamine [inside] (rxn18398; gapfilling)
H2O [inside] + ATP [inside] + N-acetyl-alpha-D-glucosamine [outside] => ADP [inside] + Phosphate [inside] + H+ [inside] + N-acetyl-alpha-D-glucosamine [inside] (rxn18399; gapfilling)
H2O [inside] + ATP [inside] + N-Acetyl-beta-D-galactosamine [outside] => ADP [inside] + Phosphate [inside] + H+ [inside] + N-Acetyl-beta-D-galactosamine [inside] (rxn18400; gapfilling)
H2O [inside] + ATP [inside] + beta-D-Mannose [outside] => ADP [inside] + Phosphate [inside] + H+ [inside] + beta-D-Mannose [inside] (rxn18401; gapfilling)
H2O [inside] + ATP [inside] + 5-chloro-5-deoxy-D-ribose [outside] => ADP [inside] + Phosphate [inside] + H+ [inside] + 5-chloro-5-deoxy-D-ribose [inside] (rxn18402; gapfilling)
H2O [inside] + ATP [inside] + 5-chloro-5-deoxy-D-ribono-gamma-lactone [outside] => ADP [inside] + Phosphate [inside] + H+ [inside] + 5-chloro-5-deoxy-D-ribono-gamma-lactone [inside] (rxn18403; gapfilling)
H2O [inside] + ATP [inside] + 1,6-Anhydro-beta-D-glucose [outside] => ADP [inside] + Phosphate [inside] + H+ [inside] + 1,6-Anhydro-beta-D-glucose [inside] (rxn18404; gapfilling)
H2O [inside] + ATP [inside] + 2,3,6-trideoxy-L-threo-hexose [outside] => ADP [inside] + Phosphate [inside] + H+ [inside] + 2,3,6-trideoxy-L-threo-hexose [inside] (rxn18405; gapfilling)
H2O [inside] + ATP [inside] + beta-D-Fucose [outside] => ADP [inside] + Phosphate [inside] + H+ [inside] + beta-D-Fucose [inside] (rxn18406; gapfilling)
H2O [inside] + ATP [inside] + L-Galactose [outside] => ADP [inside] + Phosphate [inside] + H+ [inside] + L-Galactose [inside] (rxn18407; gapfilling)
H2O [inside] + ATP [inside] + 3,6-anhydro-alpha-L-galactopyranose [outside] => ADP [inside] + Phosphate [inside] + H+ [inside] + 3,6-anhydro-alpha-L-galactopyranose [inside] (rxn18408; gapfilling)
H2O [inside] + ATP [inside] + N-acetyl-alphaD-mannosamine [outside] => ADP [inside] + Phosphate [inside] + H+ [inside] + N-acetyl-alphaD-mannosamine [inside] (rxn18409; gapfilling)
H2O [inside] + ATP [inside] + alpha-D-Mannose [outside] => ADP [inside] + Phosphate [inside] + H+ [inside] + alpha-D-Mannose [inside] (rxn18410; gapfilling)
H2O [inside] + ATP [inside] + 4-O-methyl-alpha-D-glucuronate [outside] => ADP [inside] + Phosphate [inside] + H+ [inside] + 4-O-methyl-alpha-D-glucuronate [inside] (rxn18411; gapfilling)
H2O [inside] + ATP [inside] + D-Rhamnose [outside] => ADP [inside] + Phosphate [inside] + H+ [inside] + D-Rhamnose [inside] (rxn18412; gapfilling)
H2O [inside] + ATP [inside] + 3-acetamido-3,6-dideoxy-alpha-D-galactopyranose [outside] => ADP [inside] + Phosphate [inside] + H+ [inside] + 3-acetamido-3,6-dideoxy-alpha-D-galactopyranose [inside] (rxn18413; gapfilling)
H2O [inside] + ATP [inside] + L-oleandrose [outside] => ADP [inside] + Phosphate [inside] + H+ [inside] + L-oleandrose [inside] (rxn18414; gapfilling)
H2O [inside] + ATP [inside] + D-oliose [outside] => ADP [inside] + Phosphate [inside] + H+ [inside] + D-oliose [inside] (rxn18415; gapfilling)